Abcc1 mouse PMID:16123331
Organism: Mus musculus
Type: Gene Ontology causal activity model
Gene products: Abcc1

Activities:
1. activity of Abcc1 [mutant phenotype: PMID 16123331]
   is causally upstream of or within step 2 (response to oxidative stress) [mutant phenotype: PMID 16123331]
2. response to oxidative stress
   occurs in: endothelial cell [PMID 16123331]
3. activity of Abcc1 [mutant phenotype: PMID 16123331]
   is causally upstream of or within step 4 (response to fluid shear stress) [mutant phenotype: PMID 16123331]
4. response to fluid shear stress
   occurs in: endothelial cell [PMID 16123331]
5. activity of Abcc1 [mutant phenotype: PMID 16123331]
   is causally upstream of or within step 6 (intracellular chemical homeostasis) [mutant phenotype: PMID 16123331]
6. intracellular chemical homeostasis
   input: glutathione [PMID 16123331]
7. activity of Abcc1 [mutant phenotype: PMID 16123331]
   is causally upstream of or within step 8 (export from cell) [mutant phenotype: PMID 16123331]
8. export from cell
   input: glutathione disulfide [PMID 16123331]
   occurs in: endothelial cell [PMID 16123331]
   part of: response to fluid shear stress [PMID 16123331]
9. activity of Abcc1 [mutant phenotype: PMID 16123331]
   is causally upstream of or within step 10 (regulation of membrane potential) [mutant phenotype: PMID 16123331]
10. regulation of membrane potential
   intracellular GSH Nernst potential
11. activity of Abcc1 [mutant phenotype: PMID 16123331]
   is causally upstream of or within endothelial cell apoptotic process [mutant phenotype: PMID 16123331]
12. activity of Abcc1 [mutant phenotype: PMID 16123331]
   is causally upstream of or within step 13 (blood vessel diameter maintenance) [mutant phenotype: PMID 16123331]
13. blood vessel diameter maintenance
   occurs in: epithelium [PMID 16123331]
14. activity of Abcc1 [mutant phenotype: PMID 16123331]
   is causally upstream of or within cell redox homeostasis [mutant phenotype: PMID 16123331]